A pathway curated in 11 organisms.

Sub-pathway: xanthine from guanine
Step 1 of 1:
- Guanine deaminase (EC 3.5.4.3), 7 proteins: guanine + H2O + H(+) = xanthine + NH4(+)
- Probable guanine deaminase (EC 3.5.4.3), 3 proteins: guanine + H2O + H(+) = xanthine + NH4(+)
- Guanine deaminase (EC 3.5.4.3, 3.5.4.-), 1 protein: guanine + H2O + H(+) = xanthine + NH4(+)

Pathway: guanine degradation (purine metabolism).
